# Phosphorylated G2/mitotic-specific cyclin-1 (G2/mitotic-specific cyclin-1, CLB1, UniProt P24868)

Organism: Saccharomyces cerevisiae S288C
Modifications: Phosphate on CLB1

## Regulation
Mitosis inhibitor protein kinase SWE1 inhibits (-) Phosphorylated G2/mitotic-specific cyclin-1

## Function
B-type cyclin involved in cell cycle progression; activates Cdc28p to promote the transition from G2 to M phase; accumulates during G2 and M, then targeted via a destruction box motif for ubiquitin-mediated degradation by the proteasome; CLB1 has a paralog, CLB2, that arose from the whole genome duplication. - Yeast Genome